Csn2 (MGI:MGI:88541)
Organism: Mus musculus
Type: Gene Ontology causal activity model

Annotated activities:
- Csn2 has nutrient reservoir activity [direct assay: PMID 21789179]
Other statements:
- Csn2 (located in extracellular region (part of mammary gland milk)) [direct assay: PMID 16106354]
- Csn2 (located in extracellular region (part of mammary gland milk)) [direct assay: PMID 16698927]